A biosynthetic gene cluster
Organism: Streptomyces sp. WAC2288 (NCBI taxon 1582798)
Biosynthetic class: PKS
Locus: KJ159185.1, positions 155541-301898
Annotation: completeness partial, quality questionable.

Genes, in cluster order
AKA59073.1 (228 aa, - strand): hydrolase. predicted role: biosynthetic, additional
AKA59074.1 (276 aa, + strand): metallophosphoesterase
AKA59075.1 (272 aa, + strand): 4'-phosphopantetheinyl transferase. predicted role: biosynthetic, additional; domain order ACPS
AKA59076.1 (320 aa, + strand): NDP-glucose 4,6-dehydratase. predicted role: biosynthetic, additional; domain order NAD_binding_4
AKA59077.1 (423 aa, - strand): cytochrome P450. predicted role: biosynthetic, additional; domains p450
AKA59078.1 (407 aa, - strand): glycosyltransferase. predicted role: biosynthetic; domains MGT
AKA59079.1 (417 aa, - strand): glycosyltransferase. predicted role: biosynthetic; domains MGT
AKA59080.1 (295 aa, - strand): NDP-glucose synthase. predicted role: biosynthetic, additional; domains NTP_transf_3
AKA59081.1 (404 aa, - strand): glycosyltransferase. predicted role: biosynthetic; domains MGT
AKA59082.1 (551 aa, + strand): beta-N-acetylhexosaminidase
AKA59083.1 (267 aa, - strand): ABC transporter. predicted role: transport
AKA59084.1 (327 aa, - strand): ABC transporter. predicted role: transport
AKA59085.1 (418 aa, - strand): glycosyltransferase. predicted role: biosynthetic; domains MGT
AKA59086.1 (251 aa, - strand): thioesterase. predicted role: biosynthetic, additional; domain order Thioesterase
AKA59087.1 (464 aa, + strand): NDP-hexose 2,3-dehydratase
AKA59088.1 (4049 aa, + strand): type-I PKS. predicted role: biosynthetic; domain order PKS_KS(Hybrid-KS) - PKS_AT - ACP - PKS_KS(Modular-KS) - PKS_AT - PKS_DHt - PKS_KR - ACP - PKS_KS(Modular-KS) - PKS_AT - PKS_KR - PKS_PP - PKS_Docking_Cterm
AKA59089.1 (5032 aa, + strand): type-I PKS. predicted role: biosynthetic; domain order PKS_Docking_Nterm - PKS_KS(Modular-KS) - PKS_AT - PKS_KR - ACP - PKS_KS(Modular-KS) - PKS_AT - PKS_KR - ACP - PKS_KS(Modular-KS) - PKS_AT - PKS_DH - PKS_KR - PKS_PP - PKS_Docking_Cterm
ibo19 (3614 aa, + strand). predicted role: biosynthetic; domain order PKS_Docking_Nterm - PKS_KS(Modular-KS) - PKS_AT - PKS_DH - PKS_KR - PKS_PP - PKS_KS(Modular-KS) - PKS_AT - PKS_KR - ACP - PKS_Docking_Cterm
AKA59090.1 (4792 aa, + strand): type-I PKS. predicted role: biosynthetic; domain order PKS_KS(Modular-KS) - PKS_AT - PKS_KR - PKS_PP - PKS_KS(Modular-KS) - PKS_AT - PKS_DHt - PKS_KR - ACP - PKS_KS(Modular-KS) - PKS_AT - PKS_KR - PKS_PP - PKS_Docking_Cterm
AKA59091.1 (6591 aa, + strand): type-I PKS. predicted role: biosynthetic; domain order PKS_Docking_Nterm - PKS_KS(Modular-KS) - PKS_AT - PKS_KR - ACP - PKS_KS(Modular-KS) - PKS_AT - PKS_DH - PKS_PP - PKS_KS(Modular-KS) - PKS_AT - PKS_KR - PKS_PP - PKS_KS(Modular-KS) - PKS_AT - PKS_DH - PKS_ER - PKS_KR - ACP - PKS_Docking_Cterm
AKA59092.1 (4763 aa, + strand): type-I PKS. predicted role: biosynthetic; domain order PKS_KS(Modular-KS) - PKS_AT - PKS_KR - PKS_PP - PKS_KS(Modular-KS) - PKS_AT - PKS_KR - ACP - PKS_KS(Modular-KS) - PKS_AT - PKS_KR - ACP - PKS_Docking_Cterm
AKA59093.1 (3967 aa, + strand): type-I PKS. predicted role: biosynthetic; domain order PKS_Docking_Nterm - PKS_KS(Modular-KS) - PKS_AT - PKS_DH - PKS_KR - ACP - PKS_KS(Modular-KS) - PKS_AT - PKS_DH - PKS_KR - PKS_PP - Thioesterase
AKA59094.1 (170 aa, - strand): hypothetical protein
AKA59095.1 (422 aa, + strand): sensor histidine kinase. predicted role: regulatory
AKA59096.1 (216 aa, + strand): LuxR-family response regulator. predicted role: regulatory
AKA59097.1 (424 aa, - strand): glycosyltransferase. predicted role: biosynthetic; domains MGT
AKA59098.1 (318 aa, + strand): NDP-hexose 4-ketoreductase. predicted role: biosynthetic, additional; domains RmlD_sub_bind
AKA59099.1 (436 aa, + strand): NDP-hexose-3-dehydratase. predicted role: biosynthetic, additional; domains DegT_DnrJ_EryC1
AKA59100.1 (338 aa, + strand): NDP-hexose-3-reductase. predicted role: biosynthetic, additional
AKA59101.1 (418 aa, + strand): glycosyltransferase. predicted role: biosynthetic; domains MGT
AKA59102.1 (398 aa, + strand): glycosyltransferase. predicted role: biosynthetic; domains MGT
AKA59103.1 (32 aa, + strand): hypothetical protein
AKV63202.1 (1332 aa, - strand): hypothetical protein. predicted role: regulatory
AKA59104.1 (761 aa, - strand): LuxR-family transcriptional regulator. predicted role: regulatory
AKA59105.1 (942 aa, + strand): LuxR-family transcriptional regulator. predicted role: regulatory
AKA59106.1 (248 aa, + strand): LuxR-family transcriptional regulator
AKA59107.1 (230 aa, + strand): two-component system regulator. predicted role: regulatory
AKA59108.1 (145 aa, - strand): DNA-binding protein. predicted role: regulatory
AKA59109.1 (367 aa, - strand): endochitinase
AKA59110.1 (294 aa, - strand): hypothetical protein
AKA59111.1 (228 aa, - strand): hypothetical protein

References: PMID 27746129

This cluster makes ibomycin (MIBiG BGC0001619).

Compounds
ibomycin: C91H156N2O40, 1918.2000 Da; SMILES CCC([C@H](C)[C@@H]([C@@H](C)[C@@H]([C@H](C)C1[C@H](/C=C/C=C/[C@H](C[C@@H](C[C@H](CC([C@@H](C2CC(C(C(O2)(C([C@@H](CC[C@@H](C[C@@H](C/C=C/C=CC(=O)O1)O)O)C)O[C@H]3C[C@H]([C@@H]([C@H](O3)CO[C@H]4[C@H]([C@H]([C@@H]([C@H](O4)C)O)O)O)O)O[C@H]5[C@@H]([C@H]([C@@H]([C@H](O5)CO)O)O)O)O)O)O)C)O[C@@H]6[C@@H]([C@H]([C@@H]([C@H](O6)CO)O)O)NC(=O)C)O)O)O)C)O)O)O[C@H]7CC[C@H]([C@H](O7)C)O[C@H]8CC[C@H]([C@H](O8)C)O[C@H]9C[C@]([C@@H]([C@@H](O9)C)O)(C)N; bioactivity: antifungal; database ids pubchem:139590152